Organism: Omphalotus olearius (Jack o'lantern)

Member: Methyltransferase/ribosomally synthesized cyclic peptide omphalotin A precursor ophMA, gene ophMA, UniProt A0A2R2JFI5, EC 2.1.1.-
  Function: Fusion protein of the methyltransferase ophM and the omphalotin core peptide; part of the gene cluster that mediates the biosynthesis of omphalotin A, a highly methylated cyclic dodecapeptide with nematodicidal activity (PubMed:28715095, PubMed:30151425, PubMed:32491837, PubMed:33574430). Omphalotin A derives from the C-terminus of the ophMA protein, and it is the ophMA protein that methylates its own C-terminus using S-adenosyl methionine (SAM) (PubMed:28715095, PubMed:30151425, PubMed:32491837, PubMed:33574430). The C-terminus is subsequently cleaved off and macrocyclized by the prolyloligopeptidase ophP to give the final product (PubMed:28715095, PubMed:30151425, PubMed:32491837).
  Evidence for the pathway: experimental (PMID:28715095, PMID:30151425, PMID:32491837)
Member: Prolyl oligopeptidase ophP, gene ophP, UniProt P9WEN5, EC 3.4.21.26
  Hydrolysis of Pro-|-Xaa >> Ala-|-Xaa in oligopeptides. PMID:28715095, PMID:33574430
  Evidence for the pathway: experimental (PMID:28715095, PMID:33574430)

Pathway: Mycotoxin biosynthesis in Omphalotus olearius (Jack o'lantern).
